Mesaconyl-C4-CoA (cpd19588) in ModelSEED biochemistry

formula C26H35N7O19P3S, charge -5, mass 879.0; SMILES C/C(=C\C(=O)SCCNC(=O)CCNC(=O)[C@H](O)C(C)(C)COP(=O)([O-])OP(=O)([O-])OC[C@H]1O[C@@H](n2cnc3c(N)ncnc32)[C@H](O)[C@@H]1OP(=O)([O-])[O-])C(=O)[O-]; InChIKey UQKJYLOHHMRSFE-CBBDEUQJSA-I

Synonyms: (E)-3-carboxybut-2-enoyl-CoA; 3'-phosphonatoadenosine 5'-{3-[(3R)-4-({3-[(2-{[(2E)-3-carboxy-3-methylprop-2-enoyl]sulfanyl}ethyl)amino]-3-oxopropyl}amino)-3-hydroxy-2,2-dimethyl-4-oxobutyl] diphosphate}; 3-methylfumaryl-CoA; 3-methylfumaryl-coenzyme A(5-)

KEGG C18323; MetaCyc CPD-14205; ChEBI 75636

Formed in:
- Mesaconyl-CoA <=> Mesaconyl-C4-CoA (rxn16143, EC 2.8.3.-, 5.4.1.3)
Consumed in:
- H2O + Mesaconyl-C4-CoA <=> L-Citramalyl-CoA (rxn16142, EC 4.2.1.153)